MNXR133633: ornithine carbamoyltransferase

Reaction: arsenate + L-citrulline = Carbamoyl arsenate + L-ornithine
Not balanced or not checked.
Compounds:
- arsenate (MNXM1137656; chebi:48597), HAsO4, charge -2, SMILES [H]O[As](=O)([O-])[O-]
- L-citrulline (MNXM732471; chebi:57743), C6H13N3O3, charge 0, SMILES NC(=O)NCCC[C@H]([NH3+])C(=O)[O-]
- Carbamoyl arsenate (MNXM164660; sabiorkM:23167)
- L-ornithine (MNXM741175; chebi:46911), C5H13N2O2, charge 1, SMILES [NH3+]CCC[C@H]([NH3+])C(=O)[O-]
EC numbers: 2.1.3.3 (ornithine carbamoyltransferase)

The same reaction in each source database:
- SABIO-RK 8025: L-Citrulline + Arsenate = L-Ornithine + Carbamoyl arsenate
